Pathway figure: Schematic models of BMP7 and TGFB signaling pathways in thermogenesis
Paper: Signaling Pathways Regulating Thermogenesis. Chihiro Tabuchi, et al. Front Endocrinol (Lausanne). 2021;12:595020. PMC8034539, F2
Text mining of the figure suggests these Homo sapiens genes: BMP7, SMAD5, SMAD1, SMAD2, SMAD3, MT-CO2, WNT10A
Text mining of the figure suggests these Mus musculus genes: Bmp7, Smad5, Smad1, Smad2, Smad3, mt-Co2, Wnt10a, fa

Caption: Schematic models of BMP7 and TGFβ signaling pathways in thermogenesis. BMP7 binds TGFβR, which activates SMAD1/5/8, leading to expression of adipogenic and thermogenic genes as well as suppression of Pref1 and Wnt10a in precursor cells to promote brown and beige adipogenesis. In mature adipocytes, BMP7 signaling increases FA uptake and mitochondrial activity, resulting in enhanced thermogenesis. TGFβ activates SMAD2/3 that suppresses PGC1α expression and COX2/PGE2 pathway to reduce thermogenesis. See text for details. BMP7, bone morphogenetic protein 7; COX2, cyclooxygenase 2; FA, fatty acid; PGC1α, peroxisome proliferator activated receptor γ; PGE2, prostaglandin E2; PREF1, preadipocyte factor 1; SMAD, mothers against decapentaplegic homolog; TβR1, TGFβ receptor 1; TGFβ, Transforming growth factor beta; TGFβR, TGFβ receptor; WNT10a, Wnt family member 10A.
